# CCL21
Type: peptide

Targets:
1. ACKR4 [ACKR4] (agonist; pEC50 7.9-8.5; human; PMID 23341447)
2. ACKR4 [ACKR4] (agonist; pKi 6.9; human; PMID 23341447)
3. CCR7 [CCR7] (agonist, selective; pIC50 9.3; human; PMID 9507024)